One subsystem of yeast-GEM, a genome-scale metabolic model of Saccharomyces cerevisiae S288C, version 9.1.1: 170 reactions and 6 genes (part 1 of 2).

1. IPC synthase (PI (1-16:0, 2-16:1) ceramide-1 (C24)), EC 2.-.-.-
   ceramide-1 (C24) [Golgi] + 1-phosphatidyl-1D-myo-inositol (1-16:0, 2-16:1) [Golgi membrane] -> inositol-P-ceramide A (C24) [Golgi] + diglyceride (1-16:0, 2-16:1) [Golgi membrane]
   Genes: KEI1 [YDR367W] and AUR1 [YKL004W]
   Evidence: PMID 18296751, 9092515

2. MIPC synthase, EC 2.-.-.-, 2.4.-.-
   GDP-alpha-D-mannose + inositol-P-ceramide A (C24) -> GDP + H+ + mannosylinositol phosphorylceramide A (C24)  (Golgi)
   Genes: (CSG2 [YBR036C] and CSH1 [YBR161W]) or (CSG2 [YBR036C] and SUR1 [YPL057C])
   Evidence: PMID 12954640, 18296751
   Note: model.S(604,597) curated (PR #222)

3. inositolphosphotransferase (PI (1-16:0, 2-16:1) MIPC-A (C24)), EC 2.-.-.-
   mannosylinositol phosphorylceramide A (C24) [Golgi] + 1-phosphatidyl-1D-myo-inositol (1-16:0, 2-16:1) [Golgi membrane] -> inositol phosphomannosylinositol phosphoceramide A (C24) [Golgi] + diglyceride (1-16:0, 2-16:1) [Golgi membrane]
   Genes: IPT1 [YDR072C]
   Evidence: PMID 18296751, 9368028

4. inositolphosphotransferase (PI (1-16:1, 2-16:1) MIPC-A (C24)), EC 2.-.-.-
   mannosylinositol phosphorylceramide A (C24) [Golgi] + 1-phosphatidyl-1D-myo-inositol (1-16:1, 2-16:1) [Golgi membrane] -> inositol phosphomannosylinositol phosphoceramide A (C24) [Golgi] + diglyceride (1-16:1, 2-16:1) [Golgi membrane]
   Genes: IPT1 [YDR072C]
   Evidence: PMID 18296751, 9368028

5. inositolphosphotransferase (PI (1-18:0, 2-16:1) MIPC-A (C24)), EC 2.-.-.-
   mannosylinositol phosphorylceramide A (C24) [Golgi] + 1-phosphatidyl-1D-myo-inositol (1-18:0, 2-16:1) [Golgi membrane] -> inositol phosphomannosylinositol phosphoceramide A (C24) [Golgi] + diglyceride (1-18:0, 2-16:1) [Golgi membrane]
   Genes: IPT1 [YDR072C]
   Evidence: PMID 18296751, 9368028

6. inositolphosphotransferase (PI (1-18:1, 2-16:1) MIPC-A (C24)), EC 2.-.-.-
   mannosylinositol phosphorylceramide A (C24) [Golgi] + 1-phosphatidyl-1D-myo-inositol (1-18:1, 2-16:1) [Golgi membrane] -> inositol phosphomannosylinositol phosphoceramide A (C24) [Golgi] + diglyceride (1-18:1, 2-16:1) [Golgi membrane]
   Genes: IPT1 [YDR072C]
   Evidence: PMID 18296751, 9368028

7. inositolphosphotransferase (PI (1-16:0, 2-18:1) MIPC-A (C24)), EC 2.-.-.-
   mannosylinositol phosphorylceramide A (C24) [Golgi] + 1-phosphatidyl-1D-myo-inositol (1-16:0, 2-18:1) [Golgi membrane] -> inositol phosphomannosylinositol phosphoceramide A (C24) [Golgi] + diglyceride (1-16:0, 2-18:1) [Golgi membrane]
   Genes: IPT1 [YDR072C]
   Evidence: PMID 18296751, 9368028

8. inositolphosphotransferase (PI (1-16:1, 2-18:1) MIPC-A (C24)), EC 2.-.-.-
   mannosylinositol phosphorylceramide A (C24) [Golgi] + 1-phosphatidyl-1D-myo-inositol (1-16:1, 2-18:1) [Golgi membrane] -> inositol phosphomannosylinositol phosphoceramide A (C24) [Golgi] + diglyceride (1-16:1, 2-18:1) [Golgi membrane]
   Genes: IPT1 [YDR072C]
   Evidence: PMID 18296751, 9368028

9. inositolphosphotransferase (PI (1-18:0, 2-18:1) MIPC-A (C24)), EC 2.-.-.-
   mannosylinositol phosphorylceramide A (C24) [Golgi] + 1-phosphatidyl-1D-myo-inositol (1-18:0, 2-18:1) [Golgi membrane] -> inositol phosphomannosylinositol phosphoceramide A (C24) [Golgi] + diglyceride (1-18:0, 2-18:1) [Golgi membrane]
   Genes: IPT1 [YDR072C]
   Evidence: PMID 18296751, 9368028

10. inositolphosphotransferase (PI (1-18:1, 2-18:1) MIPC-A (C24)), EC 2.-.-.-
   mannosylinositol phosphorylceramide A (C24) [Golgi] + 1-phosphatidyl-1D-myo-inositol (1-18:1, 2-18:1) [Golgi membrane] -> inositol phosphomannosylinositol phosphoceramide A (C24) [Golgi] + diglyceride (1-18:1, 2-18:1) [Golgi membrane]
   Genes: IPT1 [YDR072C]
   Evidence: PMID 18296751, 9368028

11. IPC synthase (PI (1-16:1, 2-16:1) ceramide-1 (C24)), EC 2.-.-.-
   ceramide-1 (C24) [Golgi] + 1-phosphatidyl-1D-myo-inositol (1-16:1, 2-16:1) [Golgi membrane] -> inositol-P-ceramide A (C24) [Golgi] + diglyceride (1-16:1, 2-16:1) [Golgi membrane]
   Genes: KEI1 [YDR367W] and AUR1 [YKL004W]
   Evidence: PMID 18296751, 9092515

12. IPC synthase (PI (1-18:0, 2-16:1) ceramide-1 (C24)), EC 2.-.-.-
   ceramide-1 (C24) [Golgi] + 1-phosphatidyl-1D-myo-inositol (1-18:0, 2-16:1) [Golgi membrane] -> inositol-P-ceramide A (C24) [Golgi] + diglyceride (1-18:0, 2-16:1) [Golgi membrane]
   Genes: KEI1 [YDR367W] and AUR1 [YKL004W]
   Evidence: PMID 18296751, 9092515

13. IPC synthase (PI (1-18:1, 2-16:1) ceramide-1 (C24)), EC 2.-.-.-
   ceramide-1 (C24) [Golgi] + 1-phosphatidyl-1D-myo-inositol (1-18:1, 2-16:1) [Golgi membrane] -> inositol-P-ceramide A (C24) [Golgi] + diglyceride (1-18:1, 2-16:1) [Golgi membrane]
   Genes: KEI1 [YDR367W] and AUR1 [YKL004W]
   Evidence: PMID 18296751, 9092515

14. IPC synthase (PI (1-16:0, 2-18:1) ceramide-1 (C24)), EC 2.-.-.-
   ceramide-1 (C24) [Golgi] + 1-phosphatidyl-1D-myo-inositol (1-16:0, 2-18:1) [Golgi membrane] -> inositol-P-ceramide A (C24) [Golgi] + diglyceride (1-16:0, 2-18:1) [Golgi membrane]
   Genes: KEI1 [YDR367W] and AUR1 [YKL004W]
   Evidence: PMID 18296751, 9092515

15. IPC synthase (PI (1-16:1, 2-18:1) ceramide-1 (C24)), EC 2.-.-.-
   ceramide-1 (C24) [Golgi] + 1-phosphatidyl-1D-myo-inositol (1-16:1, 2-18:1) [Golgi membrane] -> inositol-P-ceramide A (C24) [Golgi] + diglyceride (1-16:1, 2-18:1) [Golgi membrane]
   Genes: KEI1 [YDR367W] and AUR1 [YKL004W]
   Evidence: PMID 18296751, 9092515

16. IPC synthase (PI (1-18:0, 2-18:1) ceramide-1 (C24)), EC 2.-.-.-
   ceramide-1 (C24) [Golgi] + 1-phosphatidyl-1D-myo-inositol (1-18:0, 2-18:1) [Golgi membrane] -> inositol-P-ceramide A (C24) [Golgi] + diglyceride (1-18:0, 2-18:1) [Golgi membrane]
   Genes: KEI1 [YDR367W] and AUR1 [YKL004W]
   Evidence: PMID 18296751, 9092515

17. IPC synthase (PI (1-18:1, 2-18:1) ceramide-1 (C24)), EC 2.-.-.-
   ceramide-1 (C24) [Golgi] + 1-phosphatidyl-1D-myo-inositol (1-18:1, 2-18:1) [Golgi membrane] -> inositol-P-ceramide A (C24) [Golgi] + diglyceride (1-18:1, 2-18:1) [Golgi membrane]
   Genes: KEI1 [YDR367W] and AUR1 [YKL004W]
   Evidence: PMID 18296751, 9092515

18. IPC synthase (PI (1-16:0, 2-16:1) ceramide-1 (C26)), EC 2.-.-.-
   ceramide-1 (C26) [Golgi] + 1-phosphatidyl-1D-myo-inositol (1-16:0, 2-16:1) [Golgi membrane] -> inositol-P-ceramide A (C26) [Golgi] + diglyceride (1-16:0, 2-16:1) [Golgi membrane]
   Genes: KEI1 [YDR367W] and AUR1 [YKL004W]
   Evidence: PMID 18296751, 9092515

19. MIPC synthase, EC 2.-.-.-, 2.4.-.-
   GDP-alpha-D-mannose + inositol-P-ceramide A (C26) -> GDP + H+ + mannosylinositol phosphorylceramide A (C26)  (Golgi)
   Genes: (CSG2 [YBR036C] and CSH1 [YBR161W]) or (CSG2 [YBR036C] and SUR1 [YPL057C])
   Evidence: PMID 12954640, 18296751
   Note: model.S(604,598) curated (PR #222)

20. inositolphosphotransferase (PI (1-16:0, 2-16:1) MIPC-A (C26)), EC 2.-.-.-
   mannosylinositol phosphorylceramide A (C26) [Golgi] + 1-phosphatidyl-1D-myo-inositol (1-16:0, 2-16:1) [Golgi membrane] -> inositol phosphomannosylinositol phosphoceramide A (C26) [Golgi] + diglyceride (1-16:0, 2-16:1) [Golgi membrane]
   Genes: IPT1 [YDR072C]
   Evidence: PMID 18296751, 9368028

21. inositolphosphotransferase (PI (1-16:1, 2-16:1) MIPC-A (C26)), EC 2.-.-.-
   mannosylinositol phosphorylceramide A (C26) [Golgi] + 1-phosphatidyl-1D-myo-inositol (1-16:1, 2-16:1) [Golgi membrane] -> inositol phosphomannosylinositol phosphoceramide A (C26) [Golgi] + diglyceride (1-16:1, 2-16:1) [Golgi membrane]
   Genes: IPT1 [YDR072C]
   Evidence: PMID 18296751, 9368028

22. inositolphosphotransferase (PI (1-18:0, 2-16:1) MIPC-A (C26)), EC 2.-.-.-
   mannosylinositol phosphorylceramide A (C26) [Golgi] + 1-phosphatidyl-1D-myo-inositol (1-18:0, 2-16:1) [Golgi membrane] -> inositol phosphomannosylinositol phosphoceramide A (C26) [Golgi] + diglyceride (1-18:0, 2-16:1) [Golgi membrane]
   Genes: IPT1 [YDR072C]
   Evidence: PMID 18296751, 9368028

23. inositolphosphotransferase (PI (1-18:1, 2-16:1) MIPC-A (C26)), EC 2.-.-.-
   mannosylinositol phosphorylceramide A (C26) [Golgi] + 1-phosphatidyl-1D-myo-inositol (1-18:1, 2-16:1) [Golgi membrane] -> inositol phosphomannosylinositol phosphoceramide A (C26) [Golgi] + diglyceride (1-18:1, 2-16:1) [Golgi membrane]
   Genes: IPT1 [YDR072C]
   Evidence: PMID 18296751, 9368028

24. inositolphosphotransferase (PI (1-16:0, 2-18:1) MIPC-A (C26)), EC 2.-.-.-
   mannosylinositol phosphorylceramide A (C26) [Golgi] + 1-phosphatidyl-1D-myo-inositol (1-16:0, 2-18:1) [Golgi membrane] -> inositol phosphomannosylinositol phosphoceramide A (C26) [Golgi] + diglyceride (1-16:0, 2-18:1) [Golgi membrane]
   Genes: IPT1 [YDR072C]
   Evidence: PMID 18296751, 9368028

25. inositolphosphotransferase (PI (1-16:1, 2-18:1) MIPC-A (C26)), EC 2.-.-.-
   mannosylinositol phosphorylceramide A (C26) [Golgi] + 1-phosphatidyl-1D-myo-inositol (1-16:1, 2-18:1) [Golgi membrane] -> inositol phosphomannosylinositol phosphoceramide A (C26) [Golgi] + diglyceride (1-16:1, 2-18:1) [Golgi membrane]
   Genes: IPT1 [YDR072C]
   Evidence: PMID 18296751, 9368028

26. inositolphosphotransferase (PI (1-18:0, 2-18:1) MIPC-A (C26)), EC 2.-.-.-
   mannosylinositol phosphorylceramide A (C26) [Golgi] + 1-phosphatidyl-1D-myo-inositol (1-18:0, 2-18:1) [Golgi membrane] -> inositol phosphomannosylinositol phosphoceramide A (C26) [Golgi] + diglyceride (1-18:0, 2-18:1) [Golgi membrane]
   Genes: IPT1 [YDR072C]
   Evidence: PMID 18296751, 9368028

27. inositolphosphotransferase (PI (1-18:1, 2-18:1) MIPC-A (C26)), EC 2.-.-.-
   mannosylinositol phosphorylceramide A (C26) [Golgi] + 1-phosphatidyl-1D-myo-inositol (1-18:1, 2-18:1) [Golgi membrane] -> inositol phosphomannosylinositol phosphoceramide A (C26) [Golgi] + diglyceride (1-18:1, 2-18:1) [Golgi membrane]
   Genes: IPT1 [YDR072C]
   Evidence: PMID 18296751, 9368028

28. IPC synthase (PI (1-16:1, 2-16:1) ceramide-1 (C26)), EC 2.-.-.-
   ceramide-1 (C26) [Golgi] + 1-phosphatidyl-1D-myo-inositol (1-16:1, 2-16:1) [Golgi membrane] -> inositol-P-ceramide A (C26) [Golgi] + diglyceride (1-16:1, 2-16:1) [Golgi membrane]
   Genes: KEI1 [YDR367W] and AUR1 [YKL004W]
   Evidence: PMID 18296751, 9092515

29. IPC synthase (PI (1-18:0, 2-16:1) ceramide-1 (C26)), EC 2.-.-.-
   ceramide-1 (C26) [Golgi] + 1-phosphatidyl-1D-myo-inositol (1-18:0, 2-16:1) [Golgi membrane] -> inositol-P-ceramide A (C26) [Golgi] + diglyceride (1-18:0, 2-16:1) [Golgi membrane]
   Genes: KEI1 [YDR367W] and AUR1 [YKL004W]
   Evidence: PMID 18296751, 9092515

30. IPC synthase (PI (1-18:1, 2-16:1) ceramide-1 (C26)), EC 2.-.-.-
   ceramide-1 (C26) [Golgi] + 1-phosphatidyl-1D-myo-inositol (1-18:1, 2-16:1) [Golgi membrane] -> inositol-P-ceramide A (C26) [Golgi] + diglyceride (1-18:1, 2-16:1) [Golgi membrane]
   Genes: KEI1 [YDR367W] and AUR1 [YKL004W]
   Evidence: PMID 18296751, 9092515

31. IPC synthase (PI (1-16:0, 2-18:1) ceramide-1 (C26)), EC 2.-.-.-
   ceramide-1 (C26) [Golgi] + 1-phosphatidyl-1D-myo-inositol (1-16:0, 2-18:1) [Golgi membrane] -> inositol-P-ceramide A (C26) [Golgi] + diglyceride (1-16:0, 2-18:1) [Golgi membrane]
   Genes: KEI1 [YDR367W] and AUR1 [YKL004W]
   Evidence: PMID 18296751, 9092515

32. IPC synthase (PI (1-16:1, 2-18:1) ceramide-1 (C26)), EC 2.-.-.-
   ceramide-1 (C26) [Golgi] + 1-phosphatidyl-1D-myo-inositol (1-16:1, 2-18:1) [Golgi membrane] -> inositol-P-ceramide A (C26) [Golgi] + diglyceride (1-16:1, 2-18:1) [Golgi membrane]
   Genes: KEI1 [YDR367W] and AUR1 [YKL004W]
   Evidence: PMID 18296751, 9092515

33. IPC synthase (PI (1-18:0, 2-18:1) ceramide-1 (C26)), EC 2.-.-.-
   ceramide-1 (C26) [Golgi] + 1-phosphatidyl-1D-myo-inositol (1-18:0, 2-18:1) [Golgi membrane] -> inositol-P-ceramide A (C26) [Golgi] + diglyceride (1-18:0, 2-18:1) [Golgi membrane]
   Genes: KEI1 [YDR367W] and AUR1 [YKL004W]
   Evidence: PMID 18296751, 9092515

34. IPC synthase (PI (1-18:1, 2-18:1) ceramide-1 (C26)), EC 2.-.-.-
   ceramide-1 (C26) [Golgi] + 1-phosphatidyl-1D-myo-inositol (1-18:1, 2-18:1) [Golgi membrane] -> inositol-P-ceramide A (C26) [Golgi] + diglyceride (1-18:1, 2-18:1) [Golgi membrane]
   Genes: KEI1 [YDR367W] and AUR1 [YKL004W]
   Evidence: PMID 18296751, 9092515

35. IPC synthase (PI (1-16:0, 2-16:1) ceramide-2' (C24)), EC 2.-.-.-
   ceramide-2' (C24) [Golgi] + 1-phosphatidyl-1D-myo-inositol (1-16:0, 2-16:1) [Golgi membrane] -> inositol-P-ceramide B' (C24) [Golgi] + diglyceride (1-16:0, 2-16:1) [Golgi membrane]
   Genes: KEI1 [YDR367W] and AUR1 [YKL004W]
   Evidence: PMID 18296751, 9092515

36. MIPC synthase, EC 2.-.-.-, 2.4.-.-
   GDP-alpha-D-mannose + inositol-P-ceramide B' (C24) -> GDP + H+ + mannosylinositol phosphorylceramide B' (C24)  (Golgi)
   Genes: (CSG2 [YBR036C] and CSH1 [YBR161W]) or (CSG2 [YBR036C] and SUR1 [YPL057C])
   Evidence: PMID 12954640, 18296751
   Note: model.S(604,599) curated (PR #222)

37. inositolphosphotransferase (PI (1-16:0, 2-16:1) MIPC-B' (C24)), EC 2.-.-.-
   mannosylinositol phosphorylceramide B' (C24) [Golgi] + 1-phosphatidyl-1D-myo-inositol (1-16:0, 2-16:1) [Golgi membrane] -> inositol phosphomannosylinositol phosphoceramide B' (C24) [Golgi] + diglyceride (1-16:0, 2-16:1) [Golgi membrane]
   Genes: IPT1 [YDR072C]
   Evidence: PMID 18296751, 9368028

38. inositolphosphotransferase (PI (1-16:1, 2-16:1) MIPC-B' (C24)), EC 2.-.-.-
   mannosylinositol phosphorylceramide B' (C24) [Golgi] + 1-phosphatidyl-1D-myo-inositol (1-16:1, 2-16:1) [Golgi membrane] -> inositol phosphomannosylinositol phosphoceramide B' (C24) [Golgi] + diglyceride (1-16:1, 2-16:1) [Golgi membrane]
   Genes: IPT1 [YDR072C]
   Evidence: PMID 18296751, 9368028

39. inositolphosphotransferase (PI (1-18:0, 2-16:1) MIPC-B' (C24)), EC 2.-.-.-
   mannosylinositol phosphorylceramide B' (C24) [Golgi] + 1-phosphatidyl-1D-myo-inositol (1-18:0, 2-16:1) [Golgi membrane] -> inositol phosphomannosylinositol phosphoceramide B' (C24) [Golgi] + diglyceride (1-18:0, 2-16:1) [Golgi membrane]
   Genes: IPT1 [YDR072C]
   Evidence: PMID 18296751, 9368028

40. inositolphosphotransferase (PI (1-18:1, 2-16:1) MIPC-B' (C24)), EC 2.-.-.-
   mannosylinositol phosphorylceramide B' (C24) [Golgi] + 1-phosphatidyl-1D-myo-inositol (1-18:1, 2-16:1) [Golgi membrane] -> inositol phosphomannosylinositol phosphoceramide B' (C24) [Golgi] + diglyceride (1-18:1, 2-16:1) [Golgi membrane]
   Genes: IPT1 [YDR072C]
   Evidence: PMID 18296751, 9368028

41. inositolphosphotransferase (PI (1-16:0, 2-18:1) MIPC-B' (C24)), EC 2.-.-.-
   mannosylinositol phosphorylceramide B' (C24) [Golgi] + 1-phosphatidyl-1D-myo-inositol (1-16:0, 2-18:1) [Golgi membrane] -> inositol phosphomannosylinositol phosphoceramide B' (C24) [Golgi] + diglyceride (1-16:0, 2-18:1) [Golgi membrane]
   Genes: IPT1 [YDR072C]
   Evidence: PMID 18296751, 9368028

42. inositolphosphotransferase (PI (1-16:1, 2-18:1) MIPC-B' (C24)), EC 2.-.-.-
   mannosylinositol phosphorylceramide B' (C24) [Golgi] + 1-phosphatidyl-1D-myo-inositol (1-16:1, 2-18:1) [Golgi membrane] -> inositol phosphomannosylinositol phosphoceramide B' (C24) [Golgi] + diglyceride (1-16:1, 2-18:1) [Golgi membrane]
   Genes: IPT1 [YDR072C]
   Evidence: PMID 18296751, 9368028

43. inositolphosphotransferase (PI (1-18:0, 2-18:1) MIPC-B' (C24)), EC 2.-.-.-
   mannosylinositol phosphorylceramide B' (C24) [Golgi] + 1-phosphatidyl-1D-myo-inositol (1-18:0, 2-18:1) [Golgi membrane] -> inositol phosphomannosylinositol phosphoceramide B' (C24) [Golgi] + diglyceride (1-18:0, 2-18:1) [Golgi membrane]
   Genes: IPT1 [YDR072C]
   Evidence: PMID 18296751, 9368028

44. inositolphosphotransferase (PI (1-18:1, 2-18:1) MIPC-B' (C24)), EC 2.-.-.-
   mannosylinositol phosphorylceramide B' (C24) [Golgi] + 1-phosphatidyl-1D-myo-inositol (1-18:1, 2-18:1) [Golgi membrane] -> inositol phosphomannosylinositol phosphoceramide B' (C24) [Golgi] + diglyceride (1-18:1, 2-18:1) [Golgi membrane]
   Genes: IPT1 [YDR072C]
   Evidence: PMID 18296751, 9368028

45. IPC synthase (PI (1-16:1, 2-16:1) ceramide-2' (C24)), EC 2.-.-.-
   ceramide-2' (C24) [Golgi] + 1-phosphatidyl-1D-myo-inositol (1-16:1, 2-16:1) [Golgi membrane] -> inositol-P-ceramide B' (C24) [Golgi] + diglyceride (1-16:1, 2-16:1) [Golgi membrane]
   Genes: KEI1 [YDR367W] and AUR1 [YKL004W]
   Evidence: PMID 18296751, 9092515

46. IPC synthase (PI (1-18:0, 2-16:1) ceramide-2' (C24)), EC 2.-.-.-
   ceramide-2' (C24) [Golgi] + 1-phosphatidyl-1D-myo-inositol (1-18:0, 2-16:1) [Golgi membrane] -> inositol-P-ceramide B' (C24) [Golgi] + diglyceride (1-18:0, 2-16:1) [Golgi membrane]
   Genes: KEI1 [YDR367W] and AUR1 [YKL004W]
   Evidence: PMID 18296751, 9092515

47. IPC synthase (PI (1-18:1, 2-16:1) ceramide-2' (C24)), EC 2.-.-.-
   ceramide-2' (C24) [Golgi] + 1-phosphatidyl-1D-myo-inositol (1-18:1, 2-16:1) [Golgi membrane] -> inositol-P-ceramide B' (C24) [Golgi] + diglyceride (1-18:1, 2-16:1) [Golgi membrane]
   Genes: KEI1 [YDR367W] and AUR1 [YKL004W]
   Evidence: PMID 18296751, 9092515

48. IPC synthase (PI (1-16:0, 2-18:1) ceramide-2' (C24)), EC 2.-.-.-
   ceramide-2' (C24) [Golgi] + 1-phosphatidyl-1D-myo-inositol (1-16:0, 2-18:1) [Golgi membrane] -> inositol-P-ceramide B' (C24) [Golgi] + diglyceride (1-16:0, 2-18:1) [Golgi membrane]
   Genes: KEI1 [YDR367W] and AUR1 [YKL004W]
   Evidence: PMID 18296751, 9092515

49. IPC synthase (PI (1-16:1, 2-18:1) ceramide-2' (C24)), EC 2.-.-.-
   ceramide-2' (C24) [Golgi] + 1-phosphatidyl-1D-myo-inositol (1-16:1, 2-18:1) [Golgi membrane] -> inositol-P-ceramide B' (C24) [Golgi] + diglyceride (1-16:1, 2-18:1) [Golgi membrane]
   Genes: KEI1 [YDR367W] and AUR1 [YKL004W]
   Evidence: PMID 18296751, 9092515

50. IPC synthase (PI (1-18:0, 2-18:1) ceramide-2' (C24)), EC 2.-.-.-
   ceramide-2' (C24) [Golgi] + 1-phosphatidyl-1D-myo-inositol (1-18:0, 2-18:1) [Golgi membrane] -> inositol-P-ceramide B' (C24) [Golgi] + diglyceride (1-18:0, 2-18:1) [Golgi membrane]
   Genes: KEI1 [YDR367W] and AUR1 [YKL004W]
   Evidence: PMID 18296751, 9092515

51. IPC synthase (PI (1-18:1, 2-18:1) ceramide-2' (C24)), EC 2.-.-.-
   ceramide-2' (C24) [Golgi] + 1-phosphatidyl-1D-myo-inositol (1-18:1, 2-18:1) [Golgi membrane] -> inositol-P-ceramide B' (C24) [Golgi] + diglyceride (1-18:1, 2-18:1) [Golgi membrane]
   Genes: KEI1 [YDR367W] and AUR1 [YKL004W]
   Evidence: PMID 18296751, 9092515

52. IPC synthase (PI (1-16:0, 2-16:1) ceramide-2' (C26)), EC 2.-.-.-
   ceramide-2' (C26) [Golgi] + 1-phosphatidyl-1D-myo-inositol (1-16:0, 2-16:1) [Golgi membrane] -> inositol-P-ceramide B' (C26) [Golgi] + diglyceride (1-16:0, 2-16:1) [Golgi membrane]
   Genes: KEI1 [YDR367W] and AUR1 [YKL004W]
   Evidence: PMID 18296751, 9092515

53. MIPC synthase, EC 2.-.-.-, 2.4.-.-
   GDP-alpha-D-mannose + inositol-P-ceramide B' (C26) -> GDP + H+ + mannosylinositol phosphorylceramide B' (C26)  (Golgi)
   Genes: (CSG2 [YBR036C] and CSH1 [YBR161W]) or (CSG2 [YBR036C] and SUR1 [YPL057C])
   Evidence: PMID 12954640, 18296751
   Note: model.S(604,600) curated (PR #222)

54. inositolphosphotransferase (PI (1-16:0, 2-16:1) MIPC-B' (C26)), EC 2.-.-.-
   mannosylinositol phosphorylceramide B' (C26) [Golgi] + 1-phosphatidyl-1D-myo-inositol (1-16:0, 2-16:1) [Golgi membrane] -> inositol phosphomannosylinositol phosphoceramide B' (C26) [Golgi] + diglyceride (1-16:0, 2-16:1) [Golgi membrane]
   Genes: IPT1 [YDR072C]
   Evidence: PMID 18296751, 9368028

55. inositolphosphotransferase (PI (1-16:1, 2-16:1) MIPC-B' (C26)), EC 2.-.-.-
   mannosylinositol phosphorylceramide B' (C26) [Golgi] + 1-phosphatidyl-1D-myo-inositol (1-16:1, 2-16:1) [Golgi membrane] -> inositol phosphomannosylinositol phosphoceramide B' (C26) [Golgi] + diglyceride (1-16:1, 2-16:1) [Golgi membrane]
   Genes: IPT1 [YDR072C]
   Evidence: PMID 18296751, 9368028

56. inositolphosphotransferase (PI (1-18:0, 2-16:1) MIPC-B' (C26)), EC 2.-.-.-
   mannosylinositol phosphorylceramide B' (C26) [Golgi] + 1-phosphatidyl-1D-myo-inositol (1-18:0, 2-16:1) [Golgi membrane] -> inositol phosphomannosylinositol phosphoceramide B' (C26) [Golgi] + diglyceride (1-18:0, 2-16:1) [Golgi membrane]
   Genes: IPT1 [YDR072C]
   Evidence: PMID 18296751, 9368028

57. inositolphosphotransferase (PI (1-18:1, 2-16:1) MIPC-B' (C26)), EC 2.-.-.-
   mannosylinositol phosphorylceramide B' (C26) [Golgi] + 1-phosphatidyl-1D-myo-inositol (1-18:1, 2-16:1) [Golgi membrane] -> inositol phosphomannosylinositol phosphoceramide B' (C26) [Golgi] + diglyceride (1-18:1, 2-16:1) [Golgi membrane]
   Genes: IPT1 [YDR072C]
   Evidence: PMID 18296751, 9368028

58. inositolphosphotransferase (PI (1-16:0, 2-18:1) MIPC-B' (C26)), EC 2.-.-.-
   mannosylinositol phosphorylceramide B' (C26) [Golgi] + 1-phosphatidyl-1D-myo-inositol (1-16:0, 2-18:1) [Golgi membrane] -> inositol phosphomannosylinositol phosphoceramide B' (C26) [Golgi] + diglyceride (1-16:0, 2-18:1) [Golgi membrane]
   Genes: IPT1 [YDR072C]
   Evidence: PMID 18296751, 9368028

59. inositolphosphotransferase (PI (1-16:1, 2-18:1) MIPC-B' (C26)), EC 2.-.-.-
   mannosylinositol phosphorylceramide B' (C26) [Golgi] + 1-phosphatidyl-1D-myo-inositol (1-16:1, 2-18:1) [Golgi membrane] -> inositol phosphomannosylinositol phosphoceramide B' (C26) [Golgi] + diglyceride (1-16:1, 2-18:1) [Golgi membrane]
   Genes: IPT1 [YDR072C]
   Evidence: PMID 18296751, 9368028

60. inositolphosphotransferase (PI (1-18:0, 2-18:1) MIPC-B' (C26)), EC 2.-.-.-
   mannosylinositol phosphorylceramide B' (C26) [Golgi] + 1-phosphatidyl-1D-myo-inositol (1-18:0, 2-18:1) [Golgi membrane] -> inositol phosphomannosylinositol phosphoceramide B' (C26) [Golgi] + diglyceride (1-18:0, 2-18:1) [Golgi membrane]
   Genes: IPT1 [YDR072C]
   Evidence: PMID 18296751, 9368028

61. inositolphosphotransferase (PI (1-18:1, 2-18:1) MIPC-B' (C26)), EC 2.-.-.-
   mannosylinositol phosphorylceramide B' (C26) [Golgi] + 1-phosphatidyl-1D-myo-inositol (1-18:1, 2-18:1) [Golgi membrane] -> inositol phosphomannosylinositol phosphoceramide B' (C26) [Golgi] + diglyceride (1-18:1, 2-18:1) [Golgi membrane]
   Genes: IPT1 [YDR072C]
   Evidence: PMID 18296751, 9368028

62. IPC synthase (PI (1-16:1, 2-16:1) ceramide-2' (C26)), EC 2.-.-.-
   ceramide-2' (C26) [Golgi] + 1-phosphatidyl-1D-myo-inositol (1-16:1, 2-16:1) [Golgi membrane] -> inositol-P-ceramide B' (C26) [Golgi] + diglyceride (1-16:1, 2-16:1) [Golgi membrane]
   Genes: KEI1 [YDR367W] and AUR1 [YKL004W]
   Evidence: PMID 18296751, 9092515

63. IPC synthase (PI (1-18:0, 2-16:1) ceramide-2' (C26)), EC 2.-.-.-
   ceramide-2' (C26) [Golgi] + 1-phosphatidyl-1D-myo-inositol (1-18:0, 2-16:1) [Golgi membrane] -> inositol-P-ceramide B' (C26) [Golgi] + diglyceride (1-18:0, 2-16:1) [Golgi membrane]
   Genes: KEI1 [YDR367W] and AUR1 [YKL004W]
   Evidence: PMID 18296751, 9092515

64. IPC synthase (PI (1-18:1, 2-16:1) ceramide-2' (C26)), EC 2.-.-.-
   ceramide-2' (C26) [Golgi] + 1-phosphatidyl-1D-myo-inositol (1-18:1, 2-16:1) [Golgi membrane] -> inositol-P-ceramide B' (C26) [Golgi] + diglyceride (1-18:1, 2-16:1) [Golgi membrane]
   Genes: KEI1 [YDR367W] and AUR1 [YKL004W]
   Evidence: PMID 18296751, 9092515

65. IPC synthase (PI (1-16:0, 2-18:1) ceramide-2' (C26)), EC 2.-.-.-
   ceramide-2' (C26) [Golgi] + 1-phosphatidyl-1D-myo-inositol (1-16:0, 2-18:1) [Golgi membrane] -> inositol-P-ceramide B' (C26) [Golgi] + diglyceride (1-16:0, 2-18:1) [Golgi membrane]
   Genes: KEI1 [YDR367W] and AUR1 [YKL004W]
   Evidence: PMID 18296751, 9092515

66. IPC synthase (PI (1-16:1, 2-18:1) ceramide-2' (C26)), EC 2.-.-.-
   ceramide-2' (C26) [Golgi] + 1-phosphatidyl-1D-myo-inositol (1-16:1, 2-18:1) [Golgi membrane] -> inositol-P-ceramide B' (C26) [Golgi] + diglyceride (1-16:1, 2-18:1) [Golgi membrane]
   Genes: KEI1 [YDR367W] and AUR1 [YKL004W]
   Evidence: PMID 18296751, 9092515

67. IPC synthase (PI (1-18:0, 2-18:1) ceramide-2' (C26)), EC 2.-.-.-
   ceramide-2' (C26) [Golgi] + 1-phosphatidyl-1D-myo-inositol (1-18:0, 2-18:1) [Golgi membrane] -> inositol-P-ceramide B' (C26) [Golgi] + diglyceride (1-18:0, 2-18:1) [Golgi membrane]
   Genes: KEI1 [YDR367W] and AUR1 [YKL004W]
   Evidence: PMID 18296751, 9092515

68. IPC synthase (PI (1-18:1, 2-18:1) ceramide-2' (C26)), EC 2.-.-.-
   ceramide-2' (C26) [Golgi] + 1-phosphatidyl-1D-myo-inositol (1-18:1, 2-18:1) [Golgi membrane] -> inositol-P-ceramide B' (C26) [Golgi] + diglyceride (1-18:1, 2-18:1) [Golgi membrane]
   Genes: KEI1 [YDR367W] and AUR1 [YKL004W]
   Evidence: PMID 18296751, 9092515

69. IPC synthase (PI (1-16:0, 2-16:1) ceramide-2 (C24)), EC 2.-.-.-
   ceramide-2 (C24) [Golgi] + 1-phosphatidyl-1D-myo-inositol (1-16:0, 2-16:1) [Golgi membrane] -> inositol-P-ceramide B (C24) [Golgi] + diglyceride (1-16:0, 2-16:1) [Golgi membrane]
   Genes: KEI1 [YDR367W] and AUR1 [YKL004W]
   Evidence: PMID 18296751, 9092515

70. MIPC synthase, EC 2.-.-.-, 2.4.-.-
   GDP-alpha-D-mannose + inositol-P-ceramide B (C24) -> GDP + H+ + mannosylinositol phosphorylceramide B (C24)  (Golgi)
   Genes: (CSG2 [YBR036C] and CSH1 [YBR161W]) or (CSG2 [YBR036C] and SUR1 [YPL057C])
   Evidence: PMID 12954640, 18296751
   Note: model.S(604,601) curated (PR #222)

71. inositolphosphotransferase (PI (1-16:0, 2-16:1) MIPC-B (C24)), EC 2.-.-.-
   mannosylinositol phosphorylceramide B (C24) [Golgi] + 1-phosphatidyl-1D-myo-inositol (1-16:0, 2-16:1) [Golgi membrane] -> inositol phosphomannosylinositol phosphoceramide B (C24) [Golgi] + diglyceride (1-16:0, 2-16:1) [Golgi membrane]
   Genes: IPT1 [YDR072C]
   Evidence: PMID 18296751, 9368028

72. inositolphosphotransferase (PI (1-16:1, 2-16:1) MIPC-B (C24)), EC 2.-.-.-
   mannosylinositol phosphorylceramide B (C24) [Golgi] + 1-phosphatidyl-1D-myo-inositol (1-16:1, 2-16:1) [Golgi membrane] -> inositol phosphomannosylinositol phosphoceramide B (C24) [Golgi] + diglyceride (1-16:1, 2-16:1) [Golgi membrane]
   Genes: IPT1 [YDR072C]
   Evidence: PMID 18296751, 9368028

73. inositolphosphotransferase (PI (1-18:0, 2-16:1) MIPC-B (C24)), EC 2.-.-.-
   mannosylinositol phosphorylceramide B (C24) [Golgi] + 1-phosphatidyl-1D-myo-inositol (1-18:0, 2-16:1) [Golgi membrane] -> inositol phosphomannosylinositol phosphoceramide B (C24) [Golgi] + diglyceride (1-18:0, 2-16:1) [Golgi membrane]
   Genes: IPT1 [YDR072C]
   Evidence: PMID 18296751, 9368028

74. inositolphosphotransferase (PI (1-18:1, 2-16:1) MIPC-B (C24)), EC 2.-.-.-
   mannosylinositol phosphorylceramide B (C24) [Golgi] + 1-phosphatidyl-1D-myo-inositol (1-18:1, 2-16:1) [Golgi membrane] -> inositol phosphomannosylinositol phosphoceramide B (C24) [Golgi] + diglyceride (1-18:1, 2-16:1) [Golgi membrane]
   Genes: IPT1 [YDR072C]
   Evidence: PMID 18296751, 9368028

75. inositolphosphotransferase (PI (1-16:0, 2-18:1) MIPC-B (C24)), EC 2.-.-.-
   mannosylinositol phosphorylceramide B (C24) [Golgi] + 1-phosphatidyl-1D-myo-inositol (1-16:0, 2-18:1) [Golgi membrane] -> inositol phosphomannosylinositol phosphoceramide B (C24) [Golgi] + diglyceride (1-16:0, 2-18:1) [Golgi membrane]
   Genes: IPT1 [YDR072C]
   Evidence: PMID 18296751, 9368028

76. inositolphosphotransferase (PI (1-16:1, 2-18:1) MIPC-B (C24)), EC 2.-.-.-
   mannosylinositol phosphorylceramide B (C24) [Golgi] + 1-phosphatidyl-1D-myo-inositol (1-16:1, 2-18:1) [Golgi membrane] -> inositol phosphomannosylinositol phosphoceramide B (C24) [Golgi] + diglyceride (1-16:1, 2-18:1) [Golgi membrane]
   Genes: IPT1 [YDR072C]
   Evidence: PMID 18296751, 9368028

77. inositolphosphotransferase (PI (1-18:0, 2-18:1) MIPC-B (C24)), EC 2.-.-.-
   mannosylinositol phosphorylceramide B (C24) [Golgi] + 1-phosphatidyl-1D-myo-inositol (1-18:0, 2-18:1) [Golgi membrane] -> inositol phosphomannosylinositol phosphoceramide B (C24) [Golgi] + diglyceride (1-18:0, 2-18:1) [Golgi membrane]
   Genes: IPT1 [YDR072C]
   Evidence: PMID 18296751, 9368028

78. inositolphosphotransferase (PI (1-18:1, 2-18:1) MIPC-B (C24)), EC 2.-.-.-
   mannosylinositol phosphorylceramide B (C24) [Golgi] + 1-phosphatidyl-1D-myo-inositol (1-18:1, 2-18:1) [Golgi membrane] -> inositol phosphomannosylinositol phosphoceramide B (C24) [Golgi] + diglyceride (1-18:1, 2-18:1) [Golgi membrane]
   Genes: IPT1 [YDR072C]
   Evidence: PMID 18296751, 9368028

79. IPC synthase (PI (1-16:1, 2-16:1) ceramide-2 (C24)), EC 2.-.-.-
   ceramide-2 (C24) [Golgi] + 1-phosphatidyl-1D-myo-inositol (1-16:1, 2-16:1) [Golgi membrane] -> inositol-P-ceramide B (C24) [Golgi] + diglyceride (1-16:1, 2-16:1) [Golgi membrane]
   Genes: KEI1 [YDR367W] and AUR1 [YKL004W]
   Evidence: PMID 18296751, 9092515

80. IPC synthase (PI (1-18:0, 2-16:1) ceramide-2 (C24)), EC 2.-.-.-
   ceramide-2 (C24) [Golgi] + 1-phosphatidyl-1D-myo-inositol (1-18:0, 2-16:1) [Golgi membrane] -> inositol-P-ceramide B (C24) [Golgi] + diglyceride (1-18:0, 2-16:1) [Golgi membrane]
   Genes: KEI1 [YDR367W] and AUR1 [YKL004W]
   Evidence: PMID 18296751, 9092515

81. IPC synthase (PI (1-18:1, 2-16:1) ceramide-2 (C24)), EC 2.-.-.-
   ceramide-2 (C24) [Golgi] + 1-phosphatidyl-1D-myo-inositol (1-18:1, 2-16:1) [Golgi membrane] -> inositol-P-ceramide B (C24) [Golgi] + diglyceride (1-18:1, 2-16:1) [Golgi membrane]
   Genes: KEI1 [YDR367W] and AUR1 [YKL004W]
   Evidence: PMID 18296751, 9092515

82. IPC synthase (PI (1-16:0, 2-18:1) ceramide-2 (C24)), EC 2.-.-.-
   ceramide-2 (C24) [Golgi] + 1-phosphatidyl-1D-myo-inositol (1-16:0, 2-18:1) [Golgi membrane] -> inositol-P-ceramide B (C24) [Golgi] + diglyceride (1-16:0, 2-18:1) [Golgi membrane]
   Genes: KEI1 [YDR367W] and AUR1 [YKL004W]
   Evidence: PMID 18296751, 9092515

83. IPC synthase (PI (1-16:1, 2-18:1) ceramide-2 (C24)), EC 2.-.-.-
   ceramide-2 (C24) [Golgi] + 1-phosphatidyl-1D-myo-inositol (1-16:1, 2-18:1) [Golgi membrane] -> inositol-P-ceramide B (C24) [Golgi] + diglyceride (1-16:1, 2-18:1) [Golgi membrane]
   Genes: KEI1 [YDR367W] and AUR1 [YKL004W]
   Evidence: PMID 18296751, 9092515

84. IPC synthase (PI (1-18:0, 2-18:1) ceramide-2 (C24)), EC 2.-.-.-
   ceramide-2 (C24) [Golgi] + 1-phosphatidyl-1D-myo-inositol (1-18:0, 2-18:1) [Golgi membrane] -> inositol-P-ceramide B (C24) [Golgi] + diglyceride (1-18:0, 2-18:1) [Golgi membrane]
   Genes: KEI1 [YDR367W] and AUR1 [YKL004W]
   Evidence: PMID 18296751, 9092515

85. IPC synthase (PI (1-18:1, 2-18:1) ceramide-2 (C24)), EC 2.-.-.-
   ceramide-2 (C24) [Golgi] + 1-phosphatidyl-1D-myo-inositol (1-18:1, 2-18:1) [Golgi membrane] -> inositol-P-ceramide B (C24) [Golgi] + diglyceride (1-18:1, 2-18:1) [Golgi membrane]
   Genes: KEI1 [YDR367W] and AUR1 [YKL004W]
   Evidence: PMID 18296751, 9092515

Subsystem: Sphingoglycolipid metabolism